Corynebacterium tuberculostearicum strain DSM 44922 (BioModels MODEL2407310001): Folate biosynthesis
Organism: Corynebacterium tuberculostearicum
11 reactions and 17 genes.
The model assigns no subsystems; reactions are grouped by the KEGG pathway of their KEGG reaction, so a group may be only a fragment of its pathway.

reaction | equation | compartment | EC | gene rule | PMID
ADCS: 4-amino-4-deoxychorismate synthase | Chorismate + L-Glutamine => 4-amino-4-deoxychorismate + L-Glutamate | cytosol | 2.6.1.85 | I6I74_RS04810 [WP_179387138_1] | -
ADCL: 4-aminobenzoate synthase | 4-amino-4-deoxychorismate => 4-Aminobenzoate + H+ + Pyruvate | cytosol | 4.1.3.38 | WP_005325808.1 or ruvX [WP_179387570_1] | -
DHPS2: Dihydropteroate synthase | 4-Aminobenzoate + 6-hydroxymethyl-dihydropterin pyrophosphate => Dihydropteroate + Diphosphate | cytosol | 2.5.1.15 | WP_179386996.1 or WP_179387555.1 | -
DHFS: Dihydrofolate synthase | ATP + Dihydropteroate + L-Glutamate => ADP + 7,8-Dihydrofolate + H+ + Phosphate | cytosol | 6.3.2.12, 6.3.2.17 | WP_179386880.1 | -
DHFR: Dihydrofolate reductase | 7,8-Dihydrofolate + H+ + NADPH => NADP+ + 5,6,7,8-Tetrahydrofolate | cytosol | 1.5.1.3 | WP_179386213.1 | -
AKP1: Alkaline phosphatase  Dihydroneopterin | 2-Amino-4-hydroxy-6-(erythro-1,2,3-trihydroxypropyl)dihydropteridine triphosphate + 3 H2O => Dihydroneopterin + 2 H+ + 3 Phosphate | cytosol | 3.1.3.1 | WP_179386680.1 or WP_179386775.1 | -
DHNPA2r: Dihydroneopterin aldolase reversible | Dihydroneopterin <=> 6-hydroxymethyl dihydropterin + Glycolaldehyde | cytosol | 4.1.2.25 | WP_179386995.1 | -
HPPK2: 6-hydroxymethyl-dihydropterin pyrophosphokinase | 6-hydroxymethyl dihydropterin + ATP => 6-hydroxymethyl-dihydropterin pyrophosphate + AMP + H+ | cytosol | 2.7.6.3 | WP_179386994.1 | -
DNTPPA: Dihydroneopterin triphosphate pyrophosphatase | 2-Amino-4-hydroxy-6-(erythro-1,2,3-trihydroxypropyl)dihydropteridine triphosphate + H2O => Dihydroneopterin monophosphate + H+ + Diphosphate | cytosol | 3.6.1.67 | WP_005292595.1 or I6I74_RS05975 [WP_005323190_1] or WP_005325862.1 or WP_179386337.1 or WP_179387529.1 | -
DNMPPA: Dihydroneopterin monophosphate dephosphorylase | Dihydroneopterin monophosphate + H2O => Dihydroneopterin + Phosphate | cytosol | 3.6.1.- | WP_179386986.1 or WP_179387529.1 | -
THFOR1: 5,6,7,8-Tetrahydrofolate:NAD+ oxidoreductase | Folate + 2 H+ + 2 NADH => 2 NAD+ + 5,6,7,8-Tetrahydrofolate | cytosol | 1.5.1.3 | - | -

Genes: WP_005325808.1, ruvX, I6I74_RS04810, WP_179386680.1, WP_179386775.1, WP_179386880.1, WP_179386995.1, WP_179386996.1, WP_179387555.1, WP_179386986.1, WP_179387529.1, WP_005292595.1, I6I74_RS05975, WP_005325862.1, WP_179386337.1, WP_179386994.1, WP_179386213.1